# MIWA_SOL2-MUTANT_GENECHIP_DN

Organism: Arabidopsis thaliana
Source: PlantGSEA

Downregulated genes in sol2 mutant in GeneChip analysis (Data 3 PubmedID:18854335)

Arabidopsis sol2 mutants showed CLV3 peptide resistance. Twenty-six synthetic CLE peptides were examined in the clv1, clv2 and sol2 mutants. sol2 showed different levels of resistance to the various peptides, and the spectrum of peptide resistance was quite similar to that of clv2. SOL2 encoded a receptor-like kinase protein which is identical to CORYNE (CRN). GeneChip analysis revealed that the expression of several genes was altered in the sol2 root tip. Here, we suggest that SOL2, together with CLV2, plays an important role in the regulation of root eristem development through the CLE signaling pathway.

Genes (28):
- AGL96 (AGAMOUS-like 96)
- AT14A (transmembrane protein, putative (DUF677))
- AT1G10880 (core-2/I-branching beta-1,6-n-acetylglucosaminyltransferase family protein)
- AT1G15260 (LOW protein: ATP-dependent RNA helicase-like protein)
- AT1G17300 (uncharacterized protein)
- AT1G26530 (PIN domain-like family protein)
- AT1G27540 (F-box protein (DUF295))
- AT1G29180 (Cysteine/Histidine-rich C1 domain family protein)
- AT1G33320 (Pyridoxal phosphate (PLP)-dependent transferases superfamily protein)
- AT1G47400 (uncharacterized protein)
- AT1G51990 (O-methyltransferase family protein)
- AT2G24560 (GDSL-like Lipase/Acylhydrolase family protein)
- AT2G44370 (Cysteine/Histidine-rich C1 domain family protein)
- AT3G45070 (P-loop containing nucleoside triphosphate hydrolases superfamily protein)
- AT3G60980 (Tetratricopeptide repeat (TPR)-like superfamily protein)
- AT4G01390 (TRAF-like family protein)
- AT5G19100 (Eukaryotic aspartyl protease family protein)
- AT5G20820 (SAUR-like auxin-responsive protein family)
- AT5G22580 (Stress responsive A/B Barrel Domain-containing protein)
- AT5G25920 (uncharacterized protein)
- AT5G37210 (Cysteine/Histidine-rich C1 domain family protein)
- GLIP3 (GDSL-motif lipase 3)
- GSTF12 (glutathione S-transferase phi 12)
- hemb2 (Aldolase superfamily protein)
- LEA7 (Late embryogenesis abundant protein (LEA) family protein)
- RAD51B (DNA repair (Rad51) family protein)
- SQP2 (squalene monooxygenase 2)
- SWEET11 (Nodulin MtN3 family protein)

Authors: Liming Lai and Xijin Ge
Collection: Literature
